Organism: Homo sapiens
Source: CORUM
Cell line: HEK293 cells, human squamous carcinoma HSC-2 cells
Purification: coimmunoprecipitation; western blot; confocal microscopy
Reference: PMID 20391533

Subunits (2):
- IFT54 (intraflagellar transport 54): TRAF3-interacting protein 1
- TUBB2A (tubulin beta 2A class IIa): Tubulin beta-2A chain

Complex: TRAF3IP1-TUBB2A complex
MIP-T3 (microtubule-interacting protein associated with TRAF3, TRAF3IP1) is a novel inhibitor of IL-13 signaling as an IL-13R1-binding protein. It was found to interact with tubulin TUBB2A. The interaction of MIP-T3 with both actin filaments and microtubule suggested that MIP-T3 may play an important role in regulation of cytoskeleton dynamics in cells (PMID: 20391533).
Synonyms: MIPT3-TUBB2A complex
Functions: signal transduction; interleukin-13 binding; beta-tubulin binding
